Curated chemical-gene interactions, Comparative Toxicogenomics Database
Organism: Mus musculus

The compound results in increased expression of mRNA:
- Atf3, Csrnp1, Ccl1, Ccl4, Ccl7, Csf1, Dusp1, Egr2, Egr3, Fos, Fosb, Il13, Map3k8, Nfkbid, Nfkbiz, Nr4a1, Nr4a2, Nr4a3, Olr1, Ptgs2, Serpine1, Tagap, Tagap1, Tnf, Zfp36, Zfp36l1 (PMID 25451590)

Interactions in context:
- shikonin inhibits the reaction [the compound results in increased expression of ATF3 mRNA] (PMID 25451590)
- shikonin inhibits the reaction [the compound results in increased expression of AXUD1 mRNA] (PMID 25451590)
- shikonin inhibits the reaction [the compound results in increased expression of CCL1 mRNA] (PMID 25451590)
- shikonin inhibits the reaction [the compound results in increased expression of CCL4 mRNA] (PMID 25451590)
- shikonin inhibits the reaction [the compound results in increased expression of CCL7 mRNA] (PMID 25451590)
- shikonin inhibits the reaction [the compound results in increased expression of CSF1 mRNA] (PMID 25451590)
- shikonin inhibits the reaction [the compound results in increased expression of DUSP1 mRNA] (PMID 25451590)
- shikonin inhibits the reaction [the compound results in increased expression of EGR2 mRNA] (PMID 25451590)
- shikonin inhibits the reaction [the compound results in increased expression of EGR3 mRNA] (PMID 25451590)
- shikonin inhibits the reaction [the compound results in increased expression of FOS mRNA] (PMID 25451590)
- shikonin inhibits the reaction [the compound results in increased expression of FOSB mRNA] (PMID 25451590)
- shikonin inhibits the reaction [the compound results in increased expression of IL13 mRNA] (PMID 25451590)
- shikonin inhibits the reaction [the compound results in increased expression of MAP3K8 mRNA] (PMID 25451590)
- shikonin inhibits the reaction [the compound results in increased expression of NFKBID mRNA] (PMID 25451590)
- shikonin inhibits the reaction [the compound results in increased expression of NFKBIZ mRNA] (PMID 25451590)
- Cyclosporine inhibits the reaction [the compound results in increased expression of NR4A1 mRNA] (PMID 25451590)
- shikonin inhibits the reaction [the compound results in increased expression of NR4A1 mRNA] (PMID 25451590)
- Cyclosporine inhibits the reaction [the compound results in increased expression of NR4A2 mRNA] (PMID 25451590)
- NR4A2 mRNA promotes the reaction [the compound results in increased expression of TNF mRNA] (PMID 25451590)
- shikonin inhibits the reaction [the compound results in increased expression of NR4A2 mRNA] (PMID 25451590)
- Cyclosporine inhibits the reaction [the compound results in increased expression of NR4A3 mRNA] (PMID 25451590)
- shikonin inhibits the reaction [the compound results in increased expression of NR4A3 mRNA] (PMID 25451590)
- shikonin inhibits the reaction [the compound results in increased expression of OLR1 mRNA] (PMID 25451590)
- shikonin inhibits the reaction [the compound results in increased expression of PTGS2 mRNA] (PMID 25451590)
- shikonin inhibits the reaction [the compound results in increased expression of SERPINE1 mRNA] (PMID 25451590)
- shikonin inhibits the reaction [the compound results in increased expression of TAGAP mRNA] (PMID 25451590)
- shikonin inhibits the reaction [the compound results in increased expression of TAGAP1 mRNA] (PMID 25451590)
- Cyclosporine inhibits the reaction [the compound results in increased expression of TNF mRNA] (PMID 25451590)
- shikonin inhibits the reaction [the compound results in increased expression of TNF mRNA] (PMID 25451590)
- shikonin inhibits the reaction [the compound results in increased expression of ZFP36 mRNA] (PMID 25451590)
- shikonin inhibits the reaction [the compound results in increased expression of ZFP36L1 mRNA] (PMID 25451590)

Effects on cell and tissue processes:
- sulforaphane inhibits the reaction [[[[Trichloroethylene results in increased abundance of 4-hydroxy-2-nonenal] which results in increased protein modification process] which results in increased immunoglobulin mediated immune response] which results in increased abundance of the compound], in Serum (PMID 33007382)
- [[[Trichloroethylene results in increased abundance of 4-hydroxy-2-nonenal] which results in increased protein modification process] which results in increased immunoglobulin mediated immune response] which results in increased abundance of the compound, in Serum (PMID 33007382)
- the compound results in increased positive regulation of mast cell degranulation, in Bone Marrow, Mast Cells, Cells, Cultured (PMID 25451590)
- shikonin inhibits the reaction [the compound results in increased positive regulation of mast cell degranulation], in Bone Marrow, Mast Cells, Cells, Cultured (PMID 25451590)
- the compound results in increased positive regulation of phosphoprotein phosphatase activity, in Bone Marrow, Mast Cells, Cells, Cultured (PMID 25451590)
- Cyclosporine inhibits the reaction [the compound results in increased positive regulation of phosphoprotein phosphatase activity], in Bone Marrow, Mast Cells, Cells, Cultured (PMID 25451590)
- shikonin inhibits the reaction [the compound results in increased positive regulation of phosphoprotein phosphatase activity], in Bone Marrow, Mast Cells, Cells, Cultured (PMID 25451590)

Compound: Antigen-Antibody Complex (MeSH D000936)
